Biotin biosynthesis in Francisella tularensis subsp. tularensis (strain WY96-3418)

Class: Cofactor biosynthesis

Sub-pathway: biotin from 7,8-diaminononanoate
Step 1 of 2: ATP-dependent dethiobiotin synthetase BioD, gene bioD (FTW_2081), UniProt A4IXP2, EC 6.3.3.3
  (7R,8S)-7,8-diammoniononanoate + CO2 + ATP = (4R,5S)-dethiobiotin + ADP + phosphate + 3 H(+) [RHEA:15805]
  Cofactors: Mg(2+)
  Location: Cytoplasm
  Function: Catalyzes a mechanistically unusual reaction, the ATP-dependent insertion of CO2 between the N7 and N8 nitrogen atoms of 7,8-diaminopelargonic acid (DAPA, also called 7,8-diammoniononanoate) to form a ureido ring.
  Evidence for the pathway: by sequence model
Step 2 of 2: Biotin synthase, gene bioB (FTW_0831), UniProt A4IXP5, EC 2.8.1.6
  (4R,5S)-dethiobiotin + (sulfur carrier)-SH + 2 reduced [2Fe-2S]-[ferredoxin] + 2 S-adenosyl-L-methionine = (sulfur carrier)-H + biotin + 2 5'-deoxyadenosine + 2 L-methionine + 2 oxidized [2Fe-2S]-[ferredoxin] [RHEA:22060]
  Cofactors: [4Fe-4S] cluster, [2Fe-2S] cluster
  Evidence for the pathway: by sequence model
